RutR regulon
Erwinia amylovora ATCC 49946, RegPrecise 3

Biological process: Pyrimidine utilization
Effector: Uracil
Regulator family: TetR
Regulator locus tag: EAM_1396
Regulog: RutR - Enterobacteriales
Regulator type: Transcription factor
Regulation mode: repressor
Size: 2 genes in 1 operons
Method: comparative genomics reconstruction; positions are relative to the first gene's start codon

Regulated operons:
Operon carA-carB
  Site: TTCTGACCATTTGGTCCACT at -297 (score 6.2)
  carA (EAM_0660): Carbamoyl-phosphate synthase small chain (EC 6.3.5.5)
  carB (EAM_0661): Carbamoyl-phosphate synthase large chain (EC 6.3.5.5)
